Left side:
- a beta-D-glucosylceramide [β-D-glucosylceramide]: CHEBI:83264; formula C10H17NO8R2, charge 0; SMILES *C(=O)N[C@@H](CO[C@@H]1O[C@H](CO)[C@@H](O)[C@H](O)[C@H]1O)[C@@H](*)O
- GDP-alpha-D-mannose [GDP-α-D-mannose(2−)]: CHEBI:57527; formula C16H23N5O16P2, charge -2; SMILES Nc1nc2c(ncn2[C@@H]2O[C@H](COP(=O)([O-])OP(=O)([O-])O[C@H]3O[C@H](CO)[C@@H](O)[C@H](O)[C@@H]3O)[C@@H](O)[C@H]2O)c(=O)[nH]1
Right side:
- beta-D-Man-(1->4)-beta-D-Glc-(1<->1)-ceramide [Manβ1-4Glc-ceramide]: CHEBI:234614; formula C16H27NO13R2, charge 0; SMILES *C(=O)N[C@@H](CO[C@@H]1O[C@H](CO)[C@@H](O[C@@H]2O[C@H](CO)[C@@H](O)[C@H](O)[C@@H]2O)[C@H](O)[C@H]1O)[C@@H](*)O
- GDP [GDP(3−)]: CHEBI:58189; formula C10H12N5O11P2, charge -3; SMILES Nc1nc2c(ncn2[C@@H]2O[C@H](COP(=O)([O-])OP(=O)([O-])[O-])[C@@H](O)[C@H]2O)c(=O)[nH]1
- H(+) [hydron]: CHEBI:15378; formula H, charge 1; SMILES [H+]
Reaction SMILES (left to right): *C(=O)N[C@@H](CO[C@@H]1O[C@H](CO)[C@@H](O)[C@H](O)[C@H]1O)[C@@H](*)O.NC1=NC2=C(N=CN2[C@@H]2O[C@H](COP(=O)([O-])OP(=O)([O-])O[C@H]3O[C@H](CO)[C@@H](O)[C@H](O)[C@@H]3O)[C@@H](O)[C@H]2O)C(=O)N1>>*C(=O)N[C@@H](CO[C@@H]1O[C@H](CO)[C@@H](O[C@@H]2O[C@H](CO)[C@@H](O)[C@H](O)[C@@H]2O)[C@H](O)[C@H]1O)[C@@H](*)O.NC1=NC2=C(N=CN2[C@@H]2O[C@H](COP(=O)([O-])OP(=O)([O-])[O-])[C@@H](O)[C@H]2O)C(=O)N1.[H+]
Status: approved, chemically balanced.

Enzymes curated in Swiss-Prot (1 proteins, 1 organisms):
- Drosophila melanogaster (Fruit fly): egh, Glycolipid beta-1,4-mannosyltransferase egh (O01346; physiological direction left-to-right; experimental; PMID:12454022)

Literature: PMID:15611100, PMID:12454022

These participants make up RHEA:85943: a beta-D-glucosylceramide + GDP-alpha-D-mannose = beta-D-Man-(1->4)-beta-D-Glc-(1<->1)-ceramide + GDP + H(+)
